MNXR174217: ATP:alpha-glucan, water phosphotransferase

Reaction: 2 H(+) (MNXM1) + AMP (MNXM728294) + Phospho-alpha-glucans (MNXM732338) + phosphate (MNXM9) = ATP (MNXM3) + Alpha-D-Glucans (MNXM491272) + H2O (WATER)
Mass and charge balanced.
Compounds:
- H(+) (MNXM1; mnx:PROTON), H, charge 1, SMILES [H+]
- AMP (MNXM728294; chebi:456215), C10H12N5O7P, charge -2, SMILES NC1=NC=NC2=C1N=CN2[C@@H]1O[C@H](COP(=O)([O-])[O-])[C@@H](O)[C@H]1O
- Phospho-alpha-glucans (MNXM732338; seedM:cpd27862), C24H39O24P*2, charge -2, SMILES [*]O[C@H]1O[C@H](CO)[C@@H](O[C@H]2O[C@H](COP(=O)([O-])[O-])[C@@H](O[C@H]3O[C@H](CO)[C@@H](O[C@H]4O[C@H](CO)[C@@H](O[*])[C@H](O)[C@H]4O)[C@H](O)[C@H]3O)[C@H](O)[C@H]2O)[C@H](O)[C@H]1O
- phosphate (MNXM9; chebi:43474), HO4P, charge -2, SMILES [H]OP(=O)([O-])[O-]
- ATP (MNXM3; chebi:30616), C10H12N5O13P3, charge -4, SMILES NC1=NC=NC2=C1N=CN2[C@@H]1O[C@H](COP(=O)([O-])OP(=O)([O-])OP(=O)([O-])[O-])[C@@H](O)[C@H]1O
- Alpha-D-Glucans (MNXM491272; seedM:cpd22355), C24H40O21*2, charge 0, SMILES [*]O[C@H]1O[C@H](CO)[C@@H](O[C@H]2O[C@H](CO)[C@@H](O[C@H]3O[C@H](CO)[C@@H](O[C@H]4O[C@H](CO)[C@@H](O[*])[C@H](O)[C@H]4O)[C@H](O)[C@H]3O)[C@H](O)[C@H]2O)[C@H](O)[C@H]1O
- H2O (WATER; mnx:WATER), H2O, charge 0, SMILES [H]O[H]
EC numbers: 2.7.9.4 (alpha-glucan, water dikinase)

The same reaction in each source database:
- ModelSEED rxn17726 (ATP:alpha-glucan, water phosphotransferase; 2.7.9.4-RXN.c; alpha-glucan, water dikinase; starch-related R1 protein, GWD): H2O + ATP + Alpha-D-Glucans = Phosphate + AMP + 3 H+ + Phospho-alpha-glucans
- ModelSEED rxn17727 (ATP:alpha-glucan, water phosphotransferase; 2.7.9.4-RXN.d; alpha-glucan, water dikinase; starch-related R1 protein, GWD): H2O + ATP + Alpha-D-Glucans = Phosphate + AMP + 3 H+ + Phospho-alpha-glucans
